Organism: Roseovarius sp. 217
Source: RegPrecise 3
Regulator type: Transcription factor
Regulation mode: repressor
Size: 4 genes in 1 operons
Method: comparative genomics reconstruction; positions are relative to the first gene's start codon

Regulated operons:
Operon sitA-sitB-sitC-sitD
  Site: GTTGCGAATAATTCTCATA at -28 (score 5.1)
  sitA (ROS217_05129): Manganese ABC transporter, periplasmic-binding protein SitA
  sitB (ROS217_05124): Manganese ABC transporter, ATP-binding protein SitB
  sitC (ROS217_05119): Manganese ABC transporter, inner membrane permease protein SitC
  sitD (ROS217_05114): Manganese ABC transporter, inner membrane permease protein SitD

Regulon: Mur regulon
Biological process: Manganese homeostasis
Effector: Manganese ion, (Mn2+)
Regulator family: FUR
Regulator locus tag: ROS217_18337
Regulog: Mur - Rhodobacterales
